Kinetic measurements of one enzymatic reaction
Homo sapiens: aromatase (EC 1.14.14.14), CYP19A1 (P11511). Source: Impact of R264C and R264H polymorphisms in human aromatase function (PMID 27702664).
  forward direction

Reaction: Androst-4-ene-3,17-dione + CYP19A1 <-> Enzyme-ligand complex (SABIO-RK)